MNXR147578: acyl-CoA:1-acyl-sn-glycerol-3-phosphate 2-O-acyltransferase

Reaction: 1,2-diacyl-sn-glycerol 3-phosphate + CoA = 1-Acyl-sn-glycerol 3-phosphate + Acyl-CoA
Not balanced or not checked.
Compounds:
- 1,2-diacyl-sn-glycerol 3-phosphate (MNXM1107828; seedM:cpd11422), C5H5O8P*2, charge -2, SMILES [*]C(=O)OCC(COP(=O)([O-])[O-])OC([*])=O
- CoA (MNXM727276; chebi:57287), C21H32N7O16P3S, charge -4, SMILES CC(C)(COP(=O)([O-])OP(=O)([O-])OC[C@H]1O[C@@H](N2C=NC3=C2N=CN=C3N)[C@H](O)[C@@H]1OP(=O)([O-])[O-])[C@@H](O)C(=O)NCCC(=O)NCCS
- 1-Acyl-sn-glycerol 3-phosphate (MNXM728511; seedM:cpd00517), C4H6O7P*, charge -2, SMILES [*]C(=O)OC[C@@H](O)COP(=O)([O-])[O-]
- Acyl-CoA (MNXM729261; seedM:cpd11611), C22H31N7O17P3S*, charge -4, SMILES [*]C(=O)SCCNC(=O)CCNC(=O)[C@H](O)C(C)(C)COP(=O)([O-])OP(=O)([O-])OC[C@H]1O[C@@H](N2C=NC3=C(N)N=CN=C32)[C@H](O)[C@@H]1OP(=O)([O-])[O-]
EC numbers: 2.3.1.51 (1-acylglycerol-3-phosphate O-acyltransferase)

The same reaction in each source database:
- ModelSEED rxn06140 (acyl-CoA:1-acyl-sn-glycerol-3-phosphate 2-O-acyltransferase; R02241): CoA + 2 H+ + 1,2-diacyl-sn-glycerol 3-phosphate = 1-Acyl-sn-glycerol 3-phosphate + Acyl-CoA
